Clotrimazole Drug Metabolism Action Pathway (PW144386)

Organism: Homo sapiens
Category: Drug Action

Compounds and other labels in the diagram:
Clotrimazole